Text mining of the figure suggests these Homo sapiens genes: APOB, CROT, HADHB, CPT1A, HMGCR, IRS2, ABCA1, ATP8B1, ABCB11, CYP7A1, CCND1, CDK6, SKI
Text mining of the figure suggests these Mus musculus genes: Apob, Crot, Hadhb, Cpt1a, Hmgcr, Irs2, Abca1, Atp8b1, Abcb11, Cyp7a1, Ccnd1, Cdk6, Ski

Caption: Schematic overview showing the metabolic pathways regulated by miR‐33 in hepatocytes. Hepatic miR‐33 levels are regulated by cellular cholesterol content, insulin, and other factors, including lncRNA CHROME. miR‐33 controls numerous steps of the reverse cholesterol transport pathway, such as HDL biogenesis (ABCA1) and bile acid synthesis (ABCB11, ATP8B1, CYP7A1). miR‐33 also regulates the expression of numerous genes associated with fatty acid oxidation (CPT1A, HADHB, CROT), which might influence ApoB lipidation and VLDL secretion, and glucose metabolism (IRS2, PCK1, G6PC). Suppression of hepatic miR‐33 attenuates obesity‐driven liver fibrosis and promotes hepatic regeneration by enhancing fatty acid oxidation and SKI levels and increasing the expression of cell cycle regulators (CDK6 and CCND1), respectively.
Paper: miR‐33 in cardiometabolic diseases: lessons learned from novel animal models and approaches. Nathan L Price, et al. EMBO Mol Med. 2021 May 7;13(5):e12606. PMC8103095, F3
Pathway figure: miR‐33 regulates hepatic lipoprotein metabolism, fibrosis, and regeneration
